Reaction: Aflatoxin B1 + Albumin <-> Aflatoxin B1-albumin complex (SABIO-RK)

Bos taurus: enzyme, ALB (P02769). Source: Fluorescence studies of the interactions of serum albumin and rat alpha1-fetoprotein with aflatoxin B1. Specificity and binding parameters (PMID 77164).
  - Aflatoxin B1 + Albumin => Aflatoxin B1-albumin complex; tissue serum
Rattus norvegicus: enzyme, Alb (P02770). Source: Fluorescence studies of the interactions of serum albumin and rat alpha1-fetoprotein with aflatoxin B1. Specificity and binding parameters (PMID 77164).
  - Albumin + Aflatoxin B1 => Aflatoxin B1-albumin complex